GCAT (Homo sapiens): relations recorded in Recon X
The pairs below are inferred automatically from reactions and complexes. Any citations are for those, not for the pair itself.

GCAT catalyses a step that follows the step catalysed by ACAA2 [PMID 3536927, 4721607, 7649996, 7775433, 7923814, 8241273 and 13 more]; ACADM [PMID 2565344, 3035565, 9819701, 10712613, 20195903, 20490924]; ACADS [PMID 2565344, 3035565, 10712613, 20195903, 20490924]; ACADVL [PMID 10712613, 20195903, 20490924]; ACAT1 [PMID 676035, 3536927, 5725512, 10712613, 17371050, 20167786 and 1 more]; ACOT2 [PMID 3536927, 9153233, 10092594, 10578051, 10712613, 10817395 and 11 more]; ACOT7 [PMID 9153233, 10092594, 10578051, 10712613, 10817395, 10944470 and 5 more]; ACSL1 [PMID 9784915, 10479480, 10675551, 10712613, 11707336]; ACSL3 [PMID 9784915, 10479480, 10675551, 10712613, 11707336]; ACSL4 [PMID 9784915, 10479480, 10675551, 10712613, 11707336]; ACSL5 [PMID 9784915, 10479480, 10675551, 10712613, 11707336]; ACSS1 [PMID 4326157, 10712613, 11150295]; ADH1A [PMID 10712613]; ADH1B [PMID 10712613]; ADH1C [PMID 10712613]; ADH4 [PMID 10712613]; ADH5 [PMID 10712613]; ADH6 [PMID 10712613]; ADH7 [PMID 10712613]; AGXT2 [PMID 2263504, 9038835, 9783918, 10712613, 15240345, 20018850]; ALAS1 [PMID 1939222, 2263504, 3536927, 10712613, 16121195]; ALAS2 [PMID 1939222, 2263504, 3536927, 10712613, 16121195]; ALDH6A1 [PMID 1527093, 6418146, 10712613, 10947204]; AMT [PMID 2263504, 10712613, 15355973]; BCKDHB [PMID 2699399, 9665099, 10712613].
GCAT catalyses a step that follows the step catalysed by CPT2 [PMID 10712613]; CRAT [PMID 3759988, 10712613, 11257506]; CS [PMID 3536927, 6824331, 9792662, 9809442, 9933076, 10712613 and 4 more]; DLD [PMID 1542694, 2263504, 10712613, 12372595, 15355973, 16436377]; DLST [PMID 1542694, 2263504]; ECHS1 [PMID 8188708, 10712613, 11580916, 20195903, 20490924]; ENPP1 [PMID 1121274, 1679347, 3194209, 6378901, 8241273, 10712613]; ENTPD1 [PMID 2263504, 7592562, 10712613, 11923312, 11994049, 13163064 and 1 more]; ENTPD3 [PMID 2263504, 7592562, 10712613, 11923312, 11994049, 13163064 and 1 more]; ENTPD8 [PMID 2263504, 7592562, 10712613, 11923312, 11994049, 13163064 and 1 more]; ETNPPL [PMID 2263504, 9038835, 9783918, 10712613, 15240345]; GCSH [PMID 2263504, 10712613, 15355973]; GLDC [PMID 2263504, 10712613, 15355973]; GLYAT [PMID 657530, 931988, 2263504, 3536927, 3705620, 3707752 and 5 more]; HADH [PMID 10712613, 20195903, 20490924]; HADHB [PMID 3536927, 7649996, 7775433, 7923814, 9469587, 9568246 and 11 more]; HMGCL [PMID 8027038, 10712613, 11129331]; HMGCS2 [PMID 3536927, 7893153, 10712613, 11479731]; MCAT [PMID 3536927, 10712613, 12882974]; MCCC1 [PMID 7059658, 10712613]; MCCC2 [PMID 7059658, 10712613]; MLYCD [PMID 10455107, 10712613, 12123667, 12955715]; MMUT [PMID 2263504, 8990001]; NAGS [PMID 3536927, 7126172, 8898873, 10712613, 12459178, 12594532 and 1 more]; OGDH [PMID 1542694, 2263504].
GCAT catalyses a step that follows the step catalysed by OXCT1 [PMID 2263504, 10964512, 11756565]; OXCT2 [PMID 2263504, 10964512, 11756565]; PANK1 [PMID 1121274, 1679347, 3194209, 6378901, 8241273, 10712613]; PANK2 [PMID 1121274, 1679347, 3194209, 6378901, 8241273, 10712613]; PANK3 [PMID 1121274, 1679347, 3194209, 6378901, 8241273, 10712613]; PANK4 [PMID 1121274, 1679347, 3194209, 6378901, 8241273, 10712613]; PDHA1 [PMID 10712613, 12372595, 16436377]; PDHA2 [PMID 10712613, 12372595, 16436377]; PDHB [PMID 10712613, 12372595, 16436377]; PDHX [PMID 1542694, 2263504, 10712613, 12372595, 16436377]; PIPOX [PMID 2263504, 10444331, 10642506, 10712613]; SARDH [PMID 2263504, 10444331, 10712613]; SCD [PMID 2263504, 8076640, 9620315, 10712613]; SCD5 [PMID 2263504, 8076640, 9620315, 10712613]; SCP2 [PMID 10706581, 10712613]; SDS [PMID 34392, 6151837, 7696329, 10712613, 11322891, 12545200 and 1 more]; SHMT2 [PMID 627563, 2263504, 8505317, 8611185, 8999870, 9038835 and 1 more]; SLC25A16 [PMID 3536927, 10712613, 11158296, 14598172, 17242360, 32234503]; SPR [PMID 1735445, 1988962, 2355017, 6361812, 7892212, 10712613]; SUCLA2 [PMID 2263504, 3536927, 9765290, 9765291, 10712613, 10727444 and 5 more]; SUCLG1 [PMID 2263504, 3536927, 9765290, 9765291, 10712613, 10727444 and 6 more]; SUCLG2 [PMID 2263504, 3536927, 9765290, 9765291, 10712613, 10727444 and 5 more]; TUBA8 [PMID 8188708, 10712613, 11580916].
GCAT catalyses a step that precedes the step catalysed by ACAA2 [PMID 2263504, 3536927, 4721607, 7649996, 7775433, 7923814 and 14 more]; ACACB [PMID 10677481, 10712613]; ACADM [PMID 2263504, 2565344, 3035565, 9819701, 10712613, 20195903 and 1 more]; ACADS [PMID 2263504, 2565344, 3035565, 10712613, 20195903, 20490924]; ACADVL [PMID 2263504, 10712613, 20195903, 20490924]; ACAT1 [PMID 676035, 2263504, 3536927, 5725512, 10712613, 17371050 and 2 more]; ACOT2 [PMID 2263504, 9153233, 10092594, 10578051, 10712613, 10817395 and 6 more]; ACOT7 [PMID 2263504, 9153233, 10092594, 10578051, 10712613, 10817395 and 6 more]; ACSL1 [PMID 2263504, 9784915, 10479480, 10548543, 10675551, 10712613 and 1 more]; ACSL3 [PMID 2263504, 9784915, 10479480, 10675551, 10712613, 11707336]; ACSL4 [PMID 2263504, 9784915, 10479480, 10675551, 10712613, 11707336]; ACSL5 [PMID 2263504, 9784915, 10479480, 10675551, 10712613, 11707336]; ACSM1 [PMID 2263504, 3297476, 10434065, 10712613, 11470804]; ACSS1 [PMID 2263504, 4326157, 10712613, 11150295]; ADH1A [PMID 2263504, 10712613]; ADH1B [PMID 2263504, 10712613]; ADH1C [PMID 2263504, 10712613]; ADH4 [PMID 2263504, 10712613]; ADH5 [PMID 2263504, 10712613]; ADH6 [PMID 2263504, 10712613]; ADH7 [PMID 2263504, 10712613]; ALAS1 [PMID 1939222, 2263504, 3536927, 10712613, 16121195]; ALAS2 [PMID 1939222, 2263504, 3536927, 10712613, 16121195]; ALDH6A1 [PMID 1527093, 2263504, 6418146, 10712613, 10947204]; AMT [PMID 10712613, 15355973].
GCAT catalyses a step that precedes the step catalysed by BCKDHA [PMID 1429740, 2263504, 2365818, 2914958, 3718468, 9621512 and 1 more]; BCKDHB [PMID 1429740, 2263504, 2365818, 2699399, 2914958, 3718468 and 3 more]; CPT2 [PMID 1528846, 1988962, 2263504, 10712613, 11274214]; CRAT [PMID 2263504, 3759988, 10712613, 11257506]; CS [PMID 3536927, 6824331, 9792662, 9809442, 9933076, 10712613 and 4 more]; DBT [PMID 1429740, 2263504, 2365818, 2914958, 3718468, 9621512 and 1 more]; DLD [PMID 1429740, 1542694, 2263504, 2365818, 2914958, 3718468 and 5 more]; DLST [PMID 1542694, 2263504, 10712613]; ECHS1 [PMID 2263504, 10712613, 20195903, 20490924]; ENPP1 [PMID 1121274, 1679347, 2263504, 3194209, 6378901, 8241273 and 1 more]; ENTPD1 [PMID 7592562, 10712613]; ENTPD3 [PMID 7592562, 10712613]; ENTPD8 [PMID 7592562, 10712613]; GCSH [PMID 10712613, 15355973]; GLDC [PMID 1959641, 1993704, 2025283, 3536927, 10712613, 15355973]; GLYAT [PMID 657530, 931988, 2263504, 3536927, 3705620, 3707752 and 5 more]; GMPS [PMID 2263504, 4073493, 10712613]; HADH [PMID 2263504, 10712613, 20195903, 20490924]; HADHB [PMID 2263504, 7639525, 7649996, 7775433, 7923814, 9469587 and 11 more]; HMGCS2 [PMID 3536927, 7893153, 10712613, 11479731]; MCAT [PMID 2263504, 10712613, 12882974]; MCCC1 [PMID 2263504, 7059658, 10712613]; MCCC2 [PMID 2263504, 7059658, 10712613]; NAGS [PMID 2263504, 3536927, 7126172, 8898873, 10712613, 12459178 and 2 more]; OGDH [PMID 1542694, 2263504, 10712613].
GCAT catalyses a step that precedes the step catalysed by PANK1 [PMID 1121274, 1679347, 2263504, 3194209, 6378901, 8241273 and 1 more]; PANK2 [PMID 1121274, 1679347, 2263504, 3194209, 6378901, 8241273 and 1 more]; PANK3 [PMID 1121274, 1679347, 2263504, 3194209, 6378901, 8241273 and 1 more]; PANK4 [PMID 1121274, 1679347, 2263504, 3194209, 6378901, 8241273 and 1 more]; PDHA1 [PMID 2263504, 10712613, 12372595, 16436377]; PDHA2 [PMID 2263504, 10712613, 12372595, 16436377]; PDHB [PMID 2263504, 10712613, 12372595, 16436377]; PDHX [PMID 1542694, 2263504, 10712613, 12372595, 16436377]; RRM1 [PMID 2263504, 7592562]; RRM2 [PMID 2263504, 7592562]; RRM2B [PMID 2263504, 7592562]; SCD [PMID 2263504, 8076640, 9620315, 10712613]; SCD5 [PMID 2263504, 8076640, 9620315, 10712613]; SCP2 [PMID 2263504, 10706581, 10712613]; SDS [PMID 34392, 6151837, 7696329, 10712613, 11322891, 12545200 and 1 more]; SHMT2 [PMID 3536927, 8505317, 8611185, 9038835, 10712613, 21876188]; SLC25A16 [PMID 2263504, 10712613, 14598172]; SPR [PMID 1735445, 1988962, 2263504, 2355017, 6361812, 7892212 and 1 more]; SUCLA2 [PMID 2263504, 9765291, 10712613, 13783048]; SUCLG1 [PMID 2263504, 9765291, 10712613, 13783048]; SUCLG2 [PMID 2263504, 9765291, 10712613, 13783048].
GCAT controls consumption of L-2-amino-3-oxobutanoic acid [PMID 10712613]; acetyl-CoA(4-) [PMID 10712613]; coenzyme A(4-) [PMID 3536927, 10712613]; glycine [PMID 2263504, 10712613]; succinyl-CoA(5-) [PMID 2263504].
GCAT controls production of 5-aminolevulinic acid [PMID 2263504]; L-2-amino-3-oxobutanoic acid [PMID 10712613]; acetyl-CoA(4-) [PMID 3536927, 10712613]; coenzyme A(4-) [PMID 2263504, 10712613]; glycine [PMID 10712613].